Cytidine (cpd00367) in ModelSEED biochemistry

formula C9H13N3O5, charge 0, mass 243.0; SMILES Nc1ccn([C@@H]2O[C@H](CO)[C@@H](O)[C@H]2O)c(=O)n1; InChIKey UHDGCWIWMRVCDJ-XVFCMESISA-N

Synonyms: 1-beta-D-Ribofuranosylcytosine; 1beta-D-ribofuranosylcytosine; 4-AMINO-1-BETA-D-RIBOFURANOSYL-2(1H)-PYRIMIDINONE; 4-amino-1-beta-D-ribofuranosylpyrimidin-2(1H)-one; 4-amino-1beta-D-ribofuranosyl-2(1H)-pyrimidinone; Cyd; Cytidin; Cytosine riboside

KEGG C00475; MetaCyc CYTIDINE; ChEBI 17562; BiGG cytd

Formed in:
- H2O + CMP => Phosphate + Cytidine (rxn00363, EC 3.1.3.5, 3.1.3.91)
- H2O + 3'-CMP => Phosphate + Cytidine (rxn01704, EC 3.1.3.6)
- H+ [outside] + Cytidine [outside] <=> H+ [inside] + Cytidine [inside] (rxn05198)
- Cytidine [inside] <=> Cytidine [outside] (rxn08290)
- Cytidine [outside] + Na+ [outside] <=> Cytidine [inside] + Na+ [inside] (rxn10857)
- H+ [outside] + Cytidine [third compartment] <=> H+ [inside] + Cytidine [inside] (rxn12413)
- H2O + CMP => Cytidine + alpha-D-Ribose 5-phosphate (rxn30205)
- H2O + 2'-Cytidylic acid => Phosphate + Cytidine (rxn41939)
- 2 H2O + CDPglycerol => Phosphate + 2 H+ + Glycerol-3-phosphate + Cytidine (rxn42212)
- H2O + 4-Acetyl-1-(beta-D-ribofuranosyl)cytosine <=> Acetate + H+ + Cytidine (rxn55364)
- CMP + Inosine <=> IMP + Cytidine (rxn56744)
- Cytidine [outside] + 2 Na+ [outside] <=> Cytidine [inside] + 2 Na+ [inside] (rxn56809)
Consumed in:
- ATP + Cytidine <=> ADP + CMP + H+ (rxn00365, EC 2.7.1.-, 2.7.1.213)
- UTP + Cytidine <=> UDP + CMP + H+ (rxn00368, EC 2.7.1.48)
- GTP + Cytidine <=> GDP + CMP + H+ (rxn00369, EC 2.7.1.-, 2.7.1.48)
- ITP + Cytidine <=> CMP + H+ + IDP (rxn00707, EC 2.7.1.48)
- dATP + Cytidine <=> CMP + H+ + dADP (rxn01128, EC 2.7.1.48)
- H2O + H+ + Cytidine => NH3 + Uridine (rxn01368, EC 3.5.4.5)
- dGTP + Cytidine <=> CMP + H+ + dGDP (rxn01510, EC 2.7.1.48)
- TTP + Cytidine <=> CMP + H+ + dTDP (rxn01515, EC 2.7.1.48)
- H2O + Cytidine <=> D-Ribose + Cytosine (rxn01541, EC 3.2.2.3, 3.2.2.8)
- Phosphate + Cytidine <=> Cytosine + Ribose 1-phosphate (rxn01648, EC 2.4.2.2)
- dCTP + Cytidine <=> CMP + H+ + dCDP (rxn01705, EC 2.7.1.48)
- dUTP + Cytidine <=> CMP + H+ + dUDP (rxn01706, EC 2.7.1.48)
- Cytidine [outside] => H+ [inside] + Cystine [inside] (rxn11081)
- Cytidine => L-Cysteine + 2-Aminobut-2-enoate (rxn14190, EC 4.4.1.1)
- H2O + Cytidine <=> Cytosine + beta-D-Ribofuranose (rxn15306, EC 3.2.2.-, 3.2.2.8)
- H2O + Cytidine <=> Cytosine + RIBOSE (rxn26065, EC 3.2.2.-)
- Cytidine + CPLX0-7740 <=> CPLX0-8051 (rxn28741)
- Cytidine => NH3 + Uridine (rxn30637)
- Agmatine + Cytidine => H2O + agmatidine (rxn41881)